beta-L-fucose (Homo sapiens): relations recorded in HumanCyc
Pathway Commons derived these pairs by rule from the database's reactions. Any PMIDs belong to those reactions, and may not test the pair.

beta-L-fucose is produced from alpha-L-fucose [PMID 12753898].